Pathway: fatty acid biosynthesis
Organism: Thermoanaerobacter sp. (strain X514)

Class: Lipid metabolism

Member: Acyl carrier protein, gene acpP (Teth514_1722), UniProt B0K1W0
  Location: Cytoplasm
  Function: Carrier of the growing fatty acid chain in fatty acid biosynthesis.
  Evidence for the pathway: by sequence model
